Regulon: FlpA regulon
Organism: Leuconostoc mesenteroides subsp. mesenteroides ATCC 8293
Source: RegPrecise 3
Regulator type: Transcription factor
Regulation mode: activator (repressor)
Size: 4 genes in 2 operons
Method: comparative genomics reconstruction; positions are relative to the first gene's start codon
Biological process: Heavy metal resistance
Effector: Oxygen
Regulator family: CRP
Regulator locus tag: LEUM_2066, LEUM_A06
Regulog: FlpA - Lactobacillaceae

Regulated operons:
- copZ-dps-flpA. Site: TAATTGATCTATATCAAGTA at -66 (score 5.2). Genes: copZ (LEUM_A04): Copper chaperone; dps (LEUM_A05): Non-specific DNA-binding protein Dps / Iron-binding ferritin-like antioxidant protein / Ferroxidase (EC 1.16.3.1); flpA (LEUM_A06): Heavy metal resistance transcriptional regulator FlpA, Crp family.
- cadA. Site: AACTTGATGGACGTCAAGTT at -76 (score 6.3). Genes: cadA (LEUM_A03): Lead, cadmium, zinc and mercury transporting ATPase (EC:3.6.3.-).
